Reaction class: C1b-C2x:*-*:C1b+C2c-C1x+C2y; C2b-C1x:*-*:C1b+C2c-C1x+C1z; C2b-C1y:*-C1z:C1b+C2c-C1b+C2y; C2b-C1y:*-C1z:C1b+C2c-C1x+C1z; C2c-C1z:*-C1y:C1a+C1a+C2b-C1a+C1a+C1x; C2c-C1z:*-C1y:C1a+C1b+C2b-C1a+C1x+C1y; O2b-O1a:P1b-*:C1b-C1b
KEGG reaction class RC02590 (atom-type changes at the reaction centre, the different atoms and the matched atoms)

## Substrate-product pairs
trans,trans-Farnesyl diphosphate / (-)-Drimenol
Geranylgeranyl diphosphate / (13E)-Labda-7,13-dien-15-ol

## Reactions
trans,trans-Farnesyl diphosphate + H2O <=> (-)-Drimenol + Diphosphate (R09628)
Geranylgeranyl diphosphate + H2O <=> (13E)-Labda-7,13-dien-15-ol + Diphosphate (R09874)
